Organism: Homo sapiens

Complexes listed under this subunit:
1. RTN3-SPG33 complex: RTN3, [this subunit] [CORUM; PMID 21976701]
2. ATL2-SPG33 complex: [this subunit], ATL2 [CORUM; PMID 23969831]
3. ATL3-SPG33 complex: [this subunit], ATL3 [CORUM; PMID 23969831]
4. SPG3A-SPG33 complex: [this subunit], ATL1 [CORUM; PMID 24668814]
5. SPG31-SPG33 omplex: [this subunit], REEP1 [CORUM; PMID 24668814]
6. SPG4-SPG33 complex: [this subunit], SPAST [CORUM; PMID 16826525]
7. SPG10-SPG33 complex: KIF5A, [this subunit] [CORUM; PMID 21976701]
8. REEP5-SPG33 complex: REEP5, [this subunit] [CORUM; PMID 24668814]
9. KIF5C-SPG33 complex: KIF5C, [this subunit] [CORUM; PMID 21976701]
10. RAB11B-SPG33 complex: RAB11B, [this subunit] [CORUM; PMID 21976701]
11. RAB11B-SPG10-SPG33 complex: KIF5A, RAB11B, [this subunit] [CORUM; PMID 21976701]

Subunit: ZFYVE27